A drug

Properties:
* Formula: C18H15ClN2O
* Exact mass: 310.0873
* Mol weight: 310.77

Efficacy:
* Antifungal, Ergosterol biosynthesis inhibitor

Targets:
* sterol 14alpha-demethylase

Pathways of the targets:
* Steroid biosynthesis (ko00100)

Interactions:
* CYP inhibition: CYP2C9
* Drug interaction

Class:
* Antifungal
* DG01883  Imidazole antifungal

Name of this drug: Croconazole (INN)
KEGG drug D07752

Classification:
* Drug groups > Antifungal > DG01883  Imidazole antifungal > DG01297  Croconazole
* Antimicrobials > Antifungals > Ergosterol biosynthesis inhibitor > Imidazole

Comment:
* Imidazole derivative
* Same as: C11096
* Chemical structure group: DG01297

Cross-references:
* CAS: 77175-51-0
* PubChem: 51092044
* ChEBI: 3920
* LigandBox: D07752
* NIKKAJI: J22.793E
